Wnt/Beta-catenin signalling: function, biological mechanisms, and therapeutic opportunities
Wnt/β-catenin signalling: function, biological mechanisms, and therapeutic opportunities. Jiaqi Liu, et al. Signal Transduct Target Ther. 2022;7:3. PMC8724284, F2

Inhibitors and activators of the Wnt/β-catenin pathway. A Inhibitors of the Wnt/β-catenin signalling pathway. sFRPs, WIF, Tiki, and Notum are located outside the plasma membrane and inhibit Wnt signal transduction by interacting with Wnts. FZD, LRP5/6, RNF43/ZNRF3, Krem-1/2, ROR, RYK, and glypican are located on the plasma membrane. RNF43/ZNRF3 binds to the FZD receptor complex and induces its ubiquitination and endocytosis. ROR, RYK, and glypican bind to Wnts and inhibit Wnt signal transduction. DKK1/3/4 binds to LRP5/6 or further forms a complex with Krem-1/2 to induce endocytosis. Groucho is located in the nucleus and inhibits the transcription of target genes by binding to LEF. B Activators of the Wnt/β-catenin signalling pathway. R-spondin and Norrin are located outside the plasma membrane. FZD, LRP5/6, RNF43/ZNRF3, and LGR4/5 are located on the plasma membrane. The β-catenin destruction complex (comprising axin, APC, GSK-3β, CK-1α, and β-catenin) and PP2A are located in the cytoplasm. TCF/LEF is located in the nucleus. Association of LGR4/5 and RNF43/ZNRF3 with R-spondin induces membrane retention of FZD. Norrin activates signal transduction by acting as a mimic of Wnts. PP2A dephosphorylates β-catenin to promote the accumulation of β-catenin in the cytoplasm. Β-catenin enters the nucleus and combines with TCF/LEF to initiate the transcription of target genes. DKK Dickkopf, WIF Wnt inhibitory factor, CRD cysteine-rich domain, LRP lipoprotein receptor-related protein, RNF ring finger protein
